MNXR202872: reaction in the MetaNetX namespace

Reaction: penifulvin A (MNXM1391141) + NADP(+) (MNXM5) + H2O (WATER) = gamma-lactone-2-keto[5.5.5.5]fenestrane (MNXM1410560) + H(+) (MNXM1) + O2 (MNXM735438) + NADPH (MNXM738702)
Mass and charge balanced.
Compounds:
- penifulvin A (MNXM1391141; chebi:209256), C15H20O4, charge 0, SMILES CC1(C)C[C@]2(C)CC(=O)O[C@H]3OC(=O)[C@@H]4CC[C@@H]1[C@]342
- NADP(+) (MNXM5; chebi:58349), C21H25N7O17P3, charge -3, SMILES NC(=O)C1=CC=C[N+]([C@@H]2O[C@H](COP(=O)([O-])OP(=O)([O-])OC[C@H]3O[C@@H](N4C=NC5=C4N=CN=C5N)[C@H](OP(=O)([O-])[O-])[C@@H]3O)[C@@H](O)[C@H]2O)=C1
- H2O (WATER; mnx:WATER), H2O, charge 0, SMILES [H]O[H]
- gamma-lactone-2-keto[5.5.5.5]fenestrane (MNXM1410560; chebi:229524), C15H20O3, charge 0, SMILES CC1(C)C[C@]2(C)CC(=O)C3OC(=O)[C@@H]4CC[C@@H]1[C@]342
- H(+) (MNXM1; mnx:PROTON), H, charge 1, SMILES [H+]
- O2 (MNXM735438; chebi:15379), O2, charge 0, SMILES O=O
- NADPH (MNXM738702; chebi:57783), C21H26N7O17P3, charge -4, SMILES NC(=O)C1=CN([C@@H]2O[C@H](COP(=O)([O-])OP(=O)([O-])OC[C@H]3O[C@@H](N4C=NC5=C4N=CN=C5N)[C@H](OP(=O)([O-])[O-])[C@@H]3O)[C@@H](O)[C@H]2O)C=CC1

The same reaction in each source database:
- Rhea 78663: gamma-lactone-2-keto[5.5.5.5]fenestrane + NADPH + O2 + H(+) = penifulvin A + NADP(+) + H2O
